hectochlorin intermediate-[HctE NRPS] (cpd48757) in ModelSEED biochemistry

formula C31H49Cl2N4O13PR2S2, charge 0; SMILES *[NH2+][C@@H](COP(=O)([O-])OCC(C)(C)[C@@H](O)C(=O)NCCC(=O)NCCSC(=O)c1csc(C(OC(=O)C(C)C(O)CCCC(C)(Cl)Cl)C(C)(C)O)n1)C(*)=O

MetaCyc HctE-PCP2-Intermediate-2

Formed in:
- FMN + an L-cysteinyl-[PCP2 domain within HctE NRPS] + 2-[(7,7-dichloro-3-hydroxy-2-methyloctanoyl)oxy]-3-hydroxy-3-methylbutanoyl-[PCP1 domain within HctE NRPS] <=> H2O + H+ + FMNH2 + a holo PCP1 domain within [HctE NRPS] + hectochlorin intermediate-[HctE NRPS] (rxn57640)
Consumed in:
- 2,3-dihydroxy-3-methylbutanoyl-[PCP1 domain within HctF NRPS] + hectochlorin intermediate-[HctE NRPS] <=> a holo PCP2 domain within [HctE NRPS] + hectochlorin intermediate-[HctF NRPS] 1 (rxn58140)